carbon dioxide concentrating mechanism protein CcmM
KEGG ortholog K08698
Symbol: ccmM

[Functional classification]
KEGG Orthology (KO) > Not Included in Pathway or Brite > Unclassified: metabolism > Carbohydrate metabolism

[Genes in model organisms]
Synechocystis sp. PCC 6803: ccmM

[Cross-references]
COG: COG0663 COG4451

[References]
Price GD et al. Analysis of a genomic DNA region from the cyanobacterium Synechococcus sp. strain PCC7942 involved in carboxysome assembly and function. J Bacteriol 175:2871-9 (1993) PMID:8491708
